Automatic matches of the figure's words to Homo sapiens gene names (unchecked): SRGN, CD44, TREM2, CMPK2, GSDMD, NLRP3, SOAT1, SMAD2, STAT3

Caption: Bidirectional regulation model of “cell metabolism-neuroinflammation” after stroke. (a) Glycolysis: DAMPs upregulate SRGN via TLRs, then SRGN activates the NF-kB p65 signaling pathway by binding to the CD44 receptor, boosting glycolysis in microglia, promoting the release of pro-inflammatory cytokines, and exacerbating neuroinflammation. (b) Lipid metabolism: Downregulation of TREM2 can inhibit the TGF-β1/Smad2/3 signaling pathway and upregulate the expression of SOAT1 and PLIN2, causing microglia to have impaired phagocytosis, lipid droplet accumulation, and hindered M2 polarization, finally resulting in the sustained secretion of pro-inflammatory factors such as iNOS and TNF-α, aggravating neuroinflammation. (c) Mitochondrial dysfunction: After stroke, mitochondrial ROS increase, mPTP stays wide open, DAMPs upregulate CMPK2 via TLRs, thus accelerating dNTP synthesis, promoting the synthesis and release of Ox-mtDNA, which then kicks off NLRP3 inflammasome assembly, triggering Caspase-1 cleavage of GSDMD and mediating IL-1β maturation, ultimately amplifying neuroinflammation and inducing neuronal pyroptosis. (d) Amino acid metabolism: The reduction of gut colonization by Lactobacillus helveticus (L.hel) and Lactobacillus brevis (L.bre) causes an unexplained buildup of BCAA, that activates the Akt/STAT3/NF-κB signaling pathway along the gut-brain axis, promoting the release of pro-inflammatory factors and worsening neuroinflammation in microglia
Paper: Neuroinflammation after stroke: initiation, amplification and therapeutic prospects. Yushuo Duan, et al. J Transl Med. 2026;24(NA). PMC13214329, F2
Pathway figure: Bidirectional regulation model of “cell metabolism-neuroinflammation” after stroke
